Antigens, Dermatophagoides (part 2 of 2)
Mus musculus, Comparative Toxicogenomics Database, MeSH D039741

- [Particulate Matter co-treated with Antigens, Dermatophagoides] results in increased expression of ITGAM mRNA (PMID 34051097)
- [Particulate Matter co-treated with Antigens, Dermatophagoides] results in increased expression of KLF2 mRNA (PMID 34051097)
- ceric oxide inhibits the reaction [Antigens, Dermatophagoides results in increased expression of LY6I mRNA] (PMID 29792201)
- indeno(1,2,3-cd)pyrene promotes the reaction [Antigens, Dermatophagoides results in increased expression of MAF mRNA] (PMID 36975775)
- [Antigens, Dermatophagoides co-treated with ceric oxide] results in increased expression of MCPT1 mRNA (PMID 29792201)
- ceric oxide promotes the reaction [Antigens, Dermatophagoides results in increased expression of MCPT1 protein] (PMID 29792201)
- ceric oxide promotes the reaction [Antigens, Dermatophagoides results in increased expression of MMP12 mRNA] (PMID 29792201)
- 1-3-methylbutyryl-N4-6-aminohexanoyl-piperazine inhibits the reaction [Antigens, Dermatophagoides results in increased activity of MPO protein] (PMID 30853428)
- [Antigens, Dermatophagoides co-treated with ceric oxide] results in increased expression of MUC5AC mRNA (PMID 29792201)
- Particulate Matter promotes the reaction [Antigens, Dermatophagoides results in increased expression of MUC5AC mRNA] (PMID 29846732)
- [Nanotubes, Carbon co-treated with Antigens, Dermatophagoides] results in increased expression of PDGFA mRNA (PMID 26091108)
- [Nanotubes, Carbon co-treated with Antigens, Dermatophagoides] results in increased expression of PDGFB mRNA (PMID 26091108)
- [Particulate Matter co-treated with Antigens, Dermatophagoides] results in increased expression of PF4 mRNA (PMID 34051097)
- [Particulate Matter co-treated with Antigens, Dermatophagoides] results in increased expression of PRG4 mRNA (PMID 34051097)
- Dexamethasone inhibits the reaction [Antigens, Dermatophagoides results in increased expression of PTGS2 mRNA] (PMID 36610671)
- you-gui-wan inhibits the reaction [Antigens, Dermatophagoides results in increased expression of PTGS2 mRNA] (PMID 36610671)
- [Antigens, Dermatophagoides co-treated with Particulate Matter] results in increased expression of RARRES2 protein (PMID 26773141)
- [Antigens, Dermatophagoides co-treated with Vehicle Emissions] results in increased expression of RARRES2 protein (PMID 26773141)
- [Particulate Matter co-treated with Antigens, Dermatophagoides] results in increased expression of RETNLA mRNA (PMID 34051097)
- ceric oxide promotes the reaction [Antigens, Dermatophagoides results in increased expression of SAA3 mRNA] (PMID 29792201)
- [Particulate Matter co-treated with Antigens, Dermatophagoides] results in increased expression of SAA3 mRNA (PMID 34051097)
- [Antigens, Dermatophagoides co-treated with ceric oxide] results in increased expression of SLC26A4 mRNA (PMID 29792201)
- ceric oxide promotes the reaction [Antigens, Dermatophagoides results in increased expression of SLC26A4 mRNA] (PMID 29792201)
- [Methoxychlor co-treated with Antigens, Dermatophagoides] affects the expression of TAC1 protein (PMID 21864637)
- [Parathion co-treated with Antigens, Dermatophagoides] affects the expression of TAC1 protein (PMID 21864637)
- [Particulate Matter co-treated with Antigens, Dermatophagoides] results in increased expression of TENT5A mRNA (PMID 34051097)
- [Nanotubes, Carbon co-treated with Antigens, Dermatophagoides] results in increased expression of TGFB1 mRNA (PMID 26091108)
- [Particulate Matter co-treated with Antigens, Dermatophagoides] results in increased expression of THBS1 mRNA (PMID 34051097)
- [Particulate Matter co-treated with Antigens, Dermatophagoides] results in increased expression of TIMP2 mRNA (PMID 34051097)
- [Antigens, Dermatophagoides co-treated with Dinitrochlorobenzene] results in increased expression of TNF mRNA (PMID 23499868)
- Dexamethasone inhibits the reaction [Antigens, Dermatophagoides results in increased expression of TNF mRNA] (PMID 36610671)
- [Methoxychlor co-treated with Antigens, Dermatophagoides] affects the expression of TNF protein (PMID 21864637)
- oleanolic acid 3-acetate inhibits the reaction [[Antigens, Dermatophagoides co-treated with Dinitrochlorobenzene] results in increased expression of TNF mRNA] (PMID 23499868)
- [Parathion co-treated with Antigens, Dermatophagoides] affects the expression of TNF protein (PMID 21864637)
- you-gui-wan inhibits the reaction [Antigens, Dermatophagoides results in increased expression of TNF mRNA] (PMID 36610671)
- TNFAIP3 gene mutant form results in increased susceptibility to Antigens, Dermatophagoides (PMID 24453940)
- [indeno(1,2,3-cd)pyrene co-treated with Antigens, Dermatophagoides] results in increased expression of TOX2 mRNA (PMID 36975775)
- [Antigens, Dermatophagoides co-treated with Dinitrochlorobenzene] results in increased expression of TSLP mRNA (PMID 23499868)
- deoxynivalenol promotes the reaction [Antigens, Dermatophagoides results in increased expression of TSLP protein] (PMID 33170220)
- diisononyl phthalate promotes the reaction [Antigens, Dermatophagoides results in increased expression of TSLP protein] (PMID 20064775)
- oleanolic acid 3-acetate inhibits the reaction [[Antigens, Dermatophagoides co-treated with Dinitrochlorobenzene] results in increased expression of TSLP mRNA] (PMID 23499868)

Effects on cell and tissue processes:
- Antigens, Dermatophagoides results in increased acute inflammatory response to antigenic stimulus, in Lung (PMID 29846732)
- Particulate Matter promotes the reaction [Antigens, Dermatophagoides results in increased acute inflammatory response to antigenic stimulus], in Lung (PMID 29846732)
- Antigens, Dermatophagoides results in increased B cell chemotaxis, in Lymph Nodes, B-Lymphocytes (PMID 33170220)
- deoxynivalenol promotes the reaction [Antigens, Dermatophagoides results in increased B cell chemotaxis], in Lymph Nodes, B-Lymphocytes (PMID 33170220)
- Antigens, Dermatophagoides affects B cell homeostasis, in Lung (PMID 36975775)
- Particulate Matter promotes the reaction [Antigens, Dermatophagoides affects B cell homeostasis], in Lung (PMID 36975775)
- Antigens, Dermatophagoides results in increased CD4-positive, alpha-beta T cell activation, in Lung, CD4-Positive T-Lymphocytes (PMID 29846732)
- Particulate Matter promotes the reaction [Antigens, Dermatophagoides results in increased CD4-positive, alpha-beta T cell activation], in Lung, CD4-Positive T-Lymphocytes (PMID 29846732)
- GATA3 protein affects the reaction [[Particulate Matter co-treated with Antigens, Dermatophagoides] results in increased cell population proliferation], in Lung, Eosinophils (PMID 27315767)
- GATA3 protein affects the reaction [[Vehicle Emissions co-treated with Antigens, Dermatophagoides] results in increased cell population proliferation], in Lung, Eosinophils (PMID 27315767)
- [Particulate Matter co-treated with Antigens, Dermatophagoides] results in increased cell population proliferation, in Lung, Dendritic Cells (PMID 27315767)
- [Particulate Matter co-treated with Antigens, Dermatophagoides] results in increased cell population proliferation, in Lung, Neutrophils (PMID 27315767)
- [Particulate Matter co-treated with Antigens, Dermatophagoides] results in increased cell population proliferation, in Lung, CD4-Positive T-Lymphocytes (PMID 27315767)
- [Particulate Matter co-treated with Antigens, Dermatophagoides] results in increased cell population proliferation, in Lung, CD8-Positive T-Lymphocytes (PMID 27315767)
- [Particulate Matter co-treated with Antigens, Dermatophagoides] results in increased cell population proliferation, in Lung, Eosinophils (PMID 27315767)
- RAG2 protein affects the reaction [[Particulate Matter co-treated with Antigens, Dermatophagoides] results in increased cell population proliferation], in Lung, Eosinophils (PMID 27315767)
- RAG2 protein affects the reaction [[Vehicle Emissions co-treated with Antigens, Dermatophagoides] results in increased cell population proliferation], in Lung, Eosinophils (PMID 27315767)
- [Vehicle Emissions co-treated with Antigens, Dermatophagoides] results in increased cell population proliferation, in Lung, Dendritic Cells (PMID 27315767)
- [Vehicle Emissions co-treated with Antigens, Dermatophagoides] results in increased cell population proliferation, in Lung, Neutrophils (PMID 27315767)
- [Vehicle Emissions co-treated with Antigens, Dermatophagoides] results in increased cell population proliferation, in Lung, CD4-Positive T-Lymphocytes (PMID 27315767)
- [Vehicle Emissions co-treated with Antigens, Dermatophagoides] results in increased cell population proliferation, in Lung, CD8-Positive T-Lymphocytes (PMID 27315767)
- [Vehicle Emissions co-treated with Antigens, Dermatophagoides] results in increased cell population proliferation, in Lung, Eosinophils (PMID 27315767)
- Antigens, Dermatophagoides results in increased dendritic cell migration, in Lung (PMID 24453940)
- TNFAIP3 protein affects the reaction [Antigens, Dermatophagoides results in increased dendritic cell migration], in Lung (PMID 24453940)
- Antigens, Dermatophagoides results in increased eosinophil activation involved in immune response, in Lung, Eosinophils (PMID 29846732)
- Particulate Matter promotes the reaction [Antigens, Dermatophagoides results in increased eosinophil activation involved in immune response], in Lung, Eosinophils (PMID 29846732)
- [Antigens, Dermatophagoides results in increased leukocyte migration involved in inflammatory response] which results in increased eosinophil migration, in Lung (PMID 36975775)
- indeno(1,2,3-cd)pyrene promotes the reaction [[Antigens, Dermatophagoides results in increased leukocyte migration involved in inflammatory response] which results in increased eosinophil migration], in Lung (PMID 36975775)
- [[Antigens, Dermatophagoides co-treated with Ozone] results in increased glycosphingolipid biosynthetic process] which results in increased abundance of Glycosphingolipids, in Lung (PMID 36331340)
- Antigens, Dermatophagoides results in increased helper T cell extravasation, in Lymph Nodes, T-Lymphocytes, Helper-Inducer (PMID 33170220)
- deoxynivalenol promotes the reaction [Antigens, Dermatophagoides results in increased helper T cell extravasation], in Lymph Nodes, T-Lymphocytes, Helper-Inducer (PMID 33170220)
- Antigens, Dermatophagoides results in increased immunoglobulin production involved in immunoglobulin-mediated immune response, in Blood (PMID 31751647)
- Dexamethasone inhibits the reaction [Antigens, Dermatophagoides results in increased immunoglobulin production involved in immunoglobulin-mediated immune response], in Blood (PMID 31751647)
- Drugs, Chinese Herbal inhibits the reaction [Antigens, Dermatophagoides results in increased immunoglobulin production involved in immunoglobulin-mediated immune response], in Blood (PMID 31751647)
- 1-3-methylbutyryl-N4-6-aminohexanoyl-piperazine inhibits the reaction [Antigens, Dermatophagoides results in increased leukocyte migration involved in inflammatory response], in Lung (PMID 30853428)
- 1-3-methylbutyryl-N4-6-aminohexanoyl-piperazine inhibits the reaction [[IL17A protein results in increased susceptibility to Antigens, Dermatophagoides] promotes the reaction [IL17A protein results in increased leukocyte migration involved in inflammatory response]], in Lung (PMID 30853428)
- AHR protein affects the reaction [Particulate Matter promotes the reaction [Antigens, Dermatophagoides results in increased leukocyte migration involved in inflammatory response]], in Lung (PMID 36975775)
- Antigens, Dermatophagoides results in increased leukocyte migration involved in inflammatory response, in Lung, Eosinophils (PMID 24453940)
- Antigens, Dermatophagoides results in increased leukocyte migration involved in inflammatory response, in Lung (PMID 24060272, 30853428, 36975775)
- IL17A protein affects the reaction [Antigens, Dermatophagoides results in increased leukocyte migration involved in inflammatory response], in Lung (PMID 30853428)
- [IL17A protein results in increased susceptibility to Antigens, Dermatophagoides] promotes the reaction [IL17A protein results in increased leukocyte migration involved in inflammatory response], in Lung (PMID 30853428)
- [indeno(1,2,3-cd)pyrene co-treated with Antigens, Dermatophagoides] results in increased leukocyte migration involved in inflammatory response, in Lung (PMID 36975775)
- [[indeno(1,2,3-cd)pyrene co-treated with Antigens, Dermatophagoides] results in increased leukocyte migration involved in inflammatory response] which results in increased lymphocyte migration, in Lung (PMID 36975775)
- [[indeno(1,2,3-cd)pyrene co-treated with Antigens, Dermatophagoides] results in increased leukocyte migration involved in inflammatory response] which results in increased macrophage migration, in Lung (PMID 36975775)
- indeno(1,2,3-cd)pyrene promotes the reaction [Antigens, Dermatophagoides results in increased leukocyte migration involved in inflammatory response], in Lung (PMID 36975775)
- Particulate Matter promotes the reaction [Antigens, Dermatophagoides results in increased leukocyte migration involved in inflammatory response], in Lung (PMID 24060272, 36975775)
- TNFAIP3 protein affects the reaction [Antigens, Dermatophagoides results in increased leukocyte migration involved in inflammatory response], in Lung, Eosinophils (PMID 24453940)
- Vehicle Emissions promotes the reaction [Antigens, Dermatophagoides results in increased leukocyte migration involved in inflammatory response], in Lung (PMID 24060272)
- Antigens, Dermatophagoides results in increased lymphocyte activation involved in immune response, in Lung, Lymphocytes (PMID 29846732)
- Particulate Matter promotes the reaction [Antigens, Dermatophagoides results in increased lymphocyte activation involved in immune response], in Lung, Lymphocytes (PMID 29846732)
- [Particulate Matter co-treated with Antigens, Dermatophagoides] results in increased macrophage activation involved in immune response, in Lung, Macrophages (PMID 29846732)
- Antigens, Dermatophagoides results in increased mast cell migration, in Ear, Dermis (PMID 27085937)
- matairesinol inhibits the reaction [Antigens, Dermatophagoides results in increased mast cell migration], in Ear, Dermis (PMID 27085937)
- Antigens, Dermatophagoides results in increased mucus secretion, in Lung (PMID 24060272)
- Antigens, Dermatophagoides results in increased negative regulation of macrophage chemotaxis, in Lung (PMID 29792201)
- ceric oxide promotes the reaction [Antigens, Dermatophagoides results in increased negative regulation of macrophage chemotaxis], in Lung (PMID 29792201)
- Antigens, Dermatophagoides results in increased neutrophil activation involved in immune response, in Lung, Neutrophils (PMID 29846732)
- Particulate Matter promotes the reaction [Antigens, Dermatophagoides results in increased neutrophil activation involved in immune response], in Lung, Neutrophils (PMID 29846732)
- Antigens, Dermatophagoides results in increased positive regulation of acute inflammatory response to antigenic stimulus, in Serum, Lung, Lymph Nodes (PMID 33170220)
- deoxynivalenol promotes the reaction [Antigens, Dermatophagoides results in increased positive regulation of acute inflammatory response to antigenic stimulus], in Serum, Lung, Lymph Nodes (PMID 33170220)
- Antigens, Dermatophagoides results in increased positive regulation of cellular extravasation, in Lung, Leukocytes (PMID 31751647)
- Dexamethasone inhibits the reaction [Antigens, Dermatophagoides results in increased positive regulation of cellular extravasation], in Lung, Leukocytes (PMID 31751647)
- Drugs, Chinese Herbal inhibits the reaction [Antigens, Dermatophagoides results in increased positive regulation of cellular extravasation], in Lung, Leukocytes (PMID 31751647)
- Antigens, Dermatophagoides results in increased positive regulation of cytokine production involved in inflammatory response, in Lymph Nodes (PMID 33170220)
- deoxynivalenol promotes the reaction [Antigens, Dermatophagoides results in increased positive regulation of cytokine production involved in inflammatory response], in Lymph Nodes (PMID 33170220)
- Antigens, Dermatophagoides results in increased positive regulation of dendritic cell chemotaxis, in Lymph Nodes, Dendritic Cells (PMID 33170220)
- deoxynivalenol promotes the reaction [Antigens, Dermatophagoides results in increased positive regulation of dendritic cell chemotaxis], in Lymph Nodes, Dendritic Cells (PMID 33170220)
- Antigens, Dermatophagoides results in increased positive regulation of eosinophil chemotaxis, in Lung (PMID 29067999, 32798538)
- Genistein inhibits the reaction [Antigens, Dermatophagoides results in increased positive regulation of eosinophil chemotaxis], in Lung (PMID 32798538)
- MYD88 gene mutant form inhibits the reaction [Antigens, Dermatophagoides results in increased positive regulation of eosinophil chemotaxis], in Lung, Antigen-Presenting Cells (PMID 29067999)
- [Antigens, Dermatophagoides co-treated with ceric oxide] results in increased positive regulation of eosinophil extravasation, in Lung (PMID 29792201)
- Antigens, Dermatophagoides results in increased positive regulation of eosinophil extravasation, in Lung, Eosinophils (PMID 33170220)
- Antigens, Dermatophagoides results in increased positive regulation of eosinophil extravasation, in Lung (PMID 32798538)
- deoxynivalenol promotes the reaction [Antigens, Dermatophagoides results in increased positive regulation of eosinophil extravasation], in Lung, Eosinophils (PMID 33170220)
- Genistein inhibits the reaction [Antigens, Dermatophagoides results in increased positive regulation of eosinophil extravasation], in Lung (PMID 32798538)
- Antigens, Dermatophagoides results in increased positive regulation of hypersensitivity, in Lung (PMID 29792201)
- [Antigens, Dermatophagoides co-treated with ceric oxide] results in increased positive regulation of immunoglobulin production, in Plasma (PMID 29792201)
- Antigens, Dermatophagoides results in increased positive regulation of immunoglobulin production, in Serum (PMID 29846732, 33170220)
- deoxynivalenol promotes the reaction [Antigens, Dermatophagoides results in increased positive regulation of immunoglobulin production], in Serum (PMID 33170220)
- Particulate Matter promotes the reaction [Antigens, Dermatophagoides results in increased positive regulation of immunoglobulin production], in Serum (PMID 29846732)
- Antigens, Dermatophagoides results in increased positive regulation of lymphocyte chemotaxis, in Lung (PMID 29792201)
- Antigens, Dermatophagoides results in increased positive regulation of lymphocyte migration, in Lung, B-Lymphocytes (PMID 24453940)
- TNFAIP3 protein affects the reaction [Antigens, Dermatophagoides results in increased positive regulation of lymphocyte migration], in Lung, B-Lymphocytes (PMID 24453940)
- Antigens, Dermatophagoides results in increased positive regulation of macrophage chemotaxis, in Lung, Macrophages (PMID 33170220)
- deoxynivalenol promotes the reaction [Antigens, Dermatophagoides results in increased positive regulation of macrophage chemotaxis], in Lung, Macrophages (PMID 33170220)
- Antigens, Dermatophagoides results in increased positive regulation of mast cell chemotaxis, in Lung (PMID 29792201)
- ceric oxide promotes the reaction [Antigens, Dermatophagoides results in increased positive regulation of mast cell chemotaxis], in Lung (PMID 29792201)
- Antigens, Dermatophagoides results in increased positive regulation of mucus secretion, in Lung (PMID 29792201)
- Antigens, Dermatophagoides results in increased positive regulation of mucus secretion, in Lung, Goblet Cells (PMID 31751647)
- ceric oxide promotes the reaction [Antigens, Dermatophagoides results in increased positive regulation of mucus secretion], in Lung (PMID 29792201)
- Dexamethasone inhibits the reaction [Antigens, Dermatophagoides results in increased positive regulation of mucus secretion], in Lung, Goblet Cells (PMID 31751647)
- Drugs, Chinese Herbal inhibits the reaction [Antigens, Dermatophagoides results in increased positive regulation of mucus secretion], in Lung, Goblet Cells (PMID 31751647)
- Antigens, Dermatophagoides results in increased positive regulation of neutrophil chemotaxis, in Lung (PMID 29067999)
- MYD88 gene mutant form inhibits the reaction [Antigens, Dermatophagoides results in increased positive regulation of neutrophil chemotaxis], in Lung, Antigen-Presenting Cells (PMID 29067999)
- Antigens, Dermatophagoides results in increased positive regulation of neutrophil extravasation, in Lung (PMID 29792201)
- Antigens, Dermatophagoides results in increased positive regulation of neutrophil extravasation, in Lung, Neutrophils (PMID 33170220)
- ceric oxide inhibits the reaction [Antigens, Dermatophagoides results in increased positive regulation of neutrophil extravasation], in Lung (PMID 29792201)
- ceric oxide promotes the reaction [Antigens, Dermatophagoides results in increased positive regulation of neutrophil extravasation], in Lung (PMID 29792201)
- deoxynivalenol promotes the reaction [Antigens, Dermatophagoides results in increased positive regulation of neutrophil extravasation], in Lung, Neutrophils (PMID 33170220)
- Antigens, Dermatophagoides results in increased positive regulation of response to drug, in Bronchi (PMID 32798538)
- [Antigens, Dermatophagoides results in increased positive regulation of response to drug] which results in increased susceptibility to Methacholine Chloride, in Bronchi (PMID 32798538)
- Genistein inhibits the reaction [Antigens, Dermatophagoides results in increased positive regulation of response to drug], in Bronchi (PMID 32798538)
- Genistein inhibits the reaction [[Antigens, Dermatophagoides results in increased positive regulation of response to drug] which results in increased susceptibility to Methacholine Chloride], in Bronchi (PMID 32798538)
- Antigens, Dermatophagoides promotes the reaction [Methacholine Chloride results in increased positive regulation of smooth muscle contraction], in Lung (PMID 29792201)
- Antigens, Dermatophagoides results in increased positive regulation of type 2 immune response, in Serum (PMID 32798538)
- Genistein inhibits the reaction [Antigens, Dermatophagoides results in increased positive regulation of type 2 immune response], in Serum (PMID 32798538)
- [Antigens, Dermatophagoides co-treated with ceric oxide] results in increased positive regulation of type II hypersensitivity, in Lung (PMID 29792201)
- [Nanotubes, Carbon co-treated with Antigens, Dermatophagoides] results in increased production of molecular mediator involved in inflammatory response, in Lung (PMID 37580758)
- [Antigens, Dermatophagoides co-treated with ceric oxide] affects regulation of lung goblet cell differentiation, in Lung, Goblet Cells (PMID 29792201)
- Antigens, Dermatophagoides results in increased regulatory T cell differentiation, in Lung, T-Lymphocytes, Regulatory (PMID 36975775)
- AHR protein affects the reaction [indeno(1,2,3-cd)pyrene promotes the reaction [[Antigens, Dermatophagoides results in increased T follicular helper cell differentiation] which results in increased expression of BCL6 mRNA]], in Lung, T Follicular Helper Cells (PMID 36975775)
- AHR protein affects the reaction [indeno(1,2,3-cd)pyrene promotes the reaction [[Antigens, Dermatophagoides results in increased T follicular helper cell differentiation] which results in increased expression of IL21 mRNA]], in Lung, T Follicular Helper Cells (PMID 36975775)
- AHR protein affects the reaction [Particulate Matter promotes the reaction [Antigens, Dermatophagoides results in increased T follicular helper cell differentiation]], in Lung, T Follicular Helper Cells (PMID 36975775)
- Antigens, Dermatophagoides results in increased T follicular helper cell differentiation, in Lung, T Follicular Helper Cells (PMID 36975775)
- [Antigens, Dermatophagoides results in increased T follicular helper cell differentiation] which results in increased expression of BCL6 mRNA, in Lung, T Follicular Helper Cells (PMID 36975775)
- [Antigens, Dermatophagoides results in increased T follicular helper cell differentiation] which results in increased expression of IL21 mRNA, in Lung, T Follicular Helper Cells (PMID 36975775)
- [Antigens, Dermatophagoides results in increased T follicular helper cell differentiation] which results in increased expression of MAF mRNA, in Lung, T Follicular Helper Cells (PMID 36975775)
- indeno(1,2,3-cd)pyrene promotes the reaction [Antigens, Dermatophagoides results in increased T follicular helper cell differentiation], in Lung, T Follicular Helper Cells (PMID 36975775)
- indeno(1,2,3-cd)pyrene promotes the reaction [[Antigens, Dermatophagoides results in increased T follicular helper cell differentiation] which results in increased expression of BATF mRNA], in Lung, T Follicular Helper Cells (PMID 36975775)
- indeno(1,2,3-cd)pyrene promotes the reaction [[Antigens, Dermatophagoides results in increased T follicular helper cell differentiation] which results in increased expression of BCL6 mRNA], in Lung, T Follicular Helper Cells (PMID 36975775)
- indeno(1,2,3-cd)pyrene promotes the reaction [[Antigens, Dermatophagoides results in increased T follicular helper cell differentiation] which results in increased expression of IL21 mRNA], in Lung, T Follicular Helper Cells (PMID 36975775)
- indeno(1,2,3-cd)pyrene promotes the reaction [[Antigens, Dermatophagoides results in increased T follicular helper cell differentiation] which results in increased expression of MAF mRNA], in Lung, T Follicular Helper Cells (PMID 36975775)
- MAF protein affects the reaction [indeno(1,2,3-cd)pyrene promotes the reaction [Antigens, Dermatophagoides results in increased T follicular helper cell differentiation]], in Lung, T Follicular Helper Cells (PMID 36975775)
- MAF protein affects the reaction [indeno(1,2,3-cd)pyrene promotes the reaction [[Antigens, Dermatophagoides results in increased T follicular helper cell differentiation] which results in increased expression of BCL6 mRNA]], in Lung, T Follicular Helper Cells (PMID 36975775)
- Particulate Matter promotes the reaction [Antigens, Dermatophagoides results in increased T follicular helper cell differentiation], in Lung, T Follicular Helper Cells (PMID 36975775)
